Pathway figure: An outline of metabolic pathways of P
Paper: Parthenium hysterophorus steps up Ca-regulatory pathway in defence against highlight intensities. Javed Ahmad, et al. Sci Rep. 2020;10:8934. PMC7265497, F14

Caption: An outline of metabolic pathways of P. hysterophorus modulated under ML and HL stress. Up-ward arrow indicates over-expressed proteins and downward arrow indicates under-expressed proteins in ML and HL stress. S denotes protein spot on 2D gels.
